Drug: Anastrozole (JP19/USP/INN)
KEGG drug D00960
Also called: Arimidex (TN)

## Properties
- Formula: C17H19N5
- Exact mass: 293.1640
- Mol weight: 293.37

## Efficacy
- Antineoplastic, Estrogen biosynthesis inhibitor

## Diseases
- Breast cancer, postmenopausal (HR positive or HR unknown)

## Targets
- CYP19A1 (ARO)

## Pathways of the targets
- Steroid hormone biosynthesis (hsa00140)

## Interactions
- CYP inhibition: CYP1A2, CYP2C9, CYP3A4

## Class
- Antineoplastic
- DG01596  Aromatase inhibitor
- DG01524  Triazole antineoplastic
- Metabolizing enzyme inhibitor
- DG01634  CYP1A2 inhibitor
- DG01643  CYP2C9 inhibitor
- DG02852  CYP3A/CYP3A4 inhibitor
- DG01522  CYP3A4 inhibitor

## Products
- ANASTROZOLE (A-S Medication Solutions), ANASTROZOLE (A-S Medication Solutions), ANASTROZOLE (A-S Medication Solutions), ANASTROZOLE (Accord Healthcare), ANASTROZOLE (American Health Packaging), ANASTROZOLE (Asclemed USA), ANASTROZOLE (Aurobindo Pharma Limited), ANASTROZOLE (AvKARE), ANASTROZOLE (AvPAK), ANASTROZOLE (BluePoint Laboratories), ANASTROZOLE (Breckenridge Pharmaceutical), ANASTROZOLE (Bryant Ranch Prepack), ANASTROZOLE (Bryant Ranch Prepack), ANASTROZOLE (Cadila Healthcare Limited), ANASTROZOLE (Denton Pharma), ANASTROZOLE (Golden State Medical Supply), ANASTROZOLE (H.J. Harkins Company), ANASTROZOLE (Lannett Company), ANASTROZOLE (Major Pharmaceuticals), ANASTROZOLE (Natco Pharma Limited), ANASTROZOLE (NuCare Pharmaceuticals), ANASTROZOLE (NuCare Pharmaceuticals), ANASTROZOLE (PD-Rx Pharmaceuticals), ANASTROZOLE (PD-Rx Pharmaceuticals), ANASTROZOLE (Proficient Rx LP), ANASTROZOLE (REMEDYREPACK), ANASTROZOLE (Rising Pharmaceuticals), ANASTROZOLE (Teva Pharmaceuticals USA), ANASTROZOLE (Zydus Pharmaceuticals (USA)), ANASTROZOLE (Yiling Pharmaceutical)

## Classification
- Anatomical Therapeutic Chemical (ATC) classification > L ANTINEOPLASTIC AND IMMUNOMODULATING AGENTS > L02 ENDOCRINE THERAPY > L02B HORMONE ANTAGONISTS AND RELATED AGENTS > L02BG Aromatase inhibitors > L02BG03 Anastrozole
- USP drug classification > Antineoplastics > Aromatase Inhibitors > Anastrozole
- Therapeutic category of drugs in Japan > 4  Agents affecting cellular function > 42  Antineoplastics > 429  Miscellaneous > 4291  Other Antitumors
- Drug groups > Antineoplastic > DG01596  Aromatase inhibitor
- Drug groups > Antineoplastic > DG01524  Triazole antineoplastic
- Drug groups > Metabolizing enzyme inhibitor > DG01634  CYP1A2 inhibitor
- Drug groups > Metabolizing enzyme inhibitor > DG01643  CYP2C9 inhibitor
- Drug groups > Metabolizing enzyme inhibitor > DG02852  CYP3A/CYP3A4 inhibitor > DG01522  CYP3A4 inhibitor
- Target-based classification of drugs > Enzymes > Oxidoreductases (EC1) > Cytochrome P450 > CYP19A1 (ARO)
- Drugs listed in the Japanese Pharmacopoeia > Chemicals
- New drug approvals in Japan [br08318.html] > Drugs with new active ingredients
- Drug metabolizing enzymes and transporters [br08309.html] > Drug metabolizing enzymes
- Pharmacogenomic biomarkers [br08341.html] > Somatic variations in targeted cancer therapies

## Comment
- Aromatase inhibitor
- Same as: C08159
- Therapeutic category: 4291
- ATC code: L02BG03
- Product: D00960<JP/US>

## Cross-references
- CAS: 120511-73-1
- PubChem: 7848023
- ChEBI: 2704
- LigandBox: D00960
- J-GLOBAL: J592.428F
